Reaction catalysed:
- phycocyanobilin-L-cysteinyl(84)-[C-phycocyanin beta-subunit] = apo-L-cysteinyl(84)-[C-phycocyanin beta-subunit] + (2R,3E)-phycocyanobilin
- phycocyanobilin-L-cysteinyl(84)-[phycoerythrocyanin beta-subunit] = apo-L-cysteinyl(84)-[phycoerythrocyanin beta-subunit] + (2R,3E)-phycocyanobilin
- phycocyanobilin-L-cysteinyl(84)-[allophycocyanin alpha-subunit] = apo-L-cysteinyl(84)-[allophycocyanin alpha-subunit] + (2R,3E)-phycocyanobilin
- phycocyanobilin-L-cysteinyl(84)-[allophycocyanin beta-subunit] = apo-L-cysteinyl(84)-[allophycocyanin beta-subunit] + (2R,3E)-phycocyanobilin
- phycoerythrobilin-L-cysteinyl(84)-[C-phycoerythrin alpha-subunit] = apo-L-cysteinyl(84)-[C-phycoerythrin alpha-subunit] + (2R,3E)-phycoerythrobilin
- phycoerythrobilin-L-cysteinyl(84)-[C-phycoerythrin beta-subunit] = apo-L-cysteinyl(84)-[C-phycoerythrin beta-subunit] + (2R,3E)-phycoerythrobilin
Rhea reactions: phycocyanobilin-L-cysteinyl(84)-[C-phycocyanin beta-subunit] = apo-L-cysteinyl(84)-[C-phycocyanin beta-subunit] + (2R,3E)-phycocyanobilin (RHEA:45488); phycocyanobilin-L-cysteinyl(84)-[phycoerythrocyanin beta-subunit] = apo-L-cysteinyl(84)-[phycoerythrocyanin beta-subunit] + (2R,3E)-phycocyanobilin (RHEA:45492); phycocyanobilin-L-cysteinyl(84)-[allophycocyanin alpha-subunit] = apo-L-cysteinyl(84)-[allophycocyanin alpha-subunit] + (2R,3E)-phycocyanobilin (RHEA:45496); phycocyanobilin-L-cysteinyl(84)-[allophycocyanin beta-subunit] = apo-L-cysteinyl(84)-[allophycocyanin beta-subunit] + (2R,3E)-phycocyanobilin (RHEA:45500); phycoerythrobilin-L-cysteinyl(84)-[C-phycoerythrin alpha-subunit] = apo-L-cysteinyl(84)-[C-phycoerythrin alpha-subunit] + (2R,3E)-phycoerythrobilin (RHEA:45504); phycoerythrobilin-L-cysteinyl(84)-[C-phycoerythrin beta-subunit] = apo-L-cysteinyl(84)-[C-phycoerythrin beta-subunit] + (2R,3E)-phycoerythrobilin (RHEA:45508)

Swiss-Prot proteins (13 in 11 organisms):
- Gracilaria tenuistipitata var. liui (Red alga): cpcS (Q6B8Q1)
- Guillardia theta (strain CCMP2712) (Cryptophyte): CPES (A0A0C3TSY4)
- Microchaete diplosiphon (Fremyella diplosiphon): cpeS (Q9ALZ8)
- Nostoc sp. (strain PCC 7120 / SAG 25.82 / UTEX 2576): cpcS1 (Q8YZ70)
- Paulinella chromatophora (Freshwater filose amoeba): cpcS1 (B1X3S1), cpcS2 (B1X559)
- Picosynechococcus sp. (strain ATCC 27264 / PCC 7002 / PR-6) (Agmenellum quadruplicatum): cpcS1 (A8HTM2), cpcU (A8HTN2)
- Porphyra purpurea (Red seaweed) (Ulva purpurea): cpcS (P51235)
- Prochlorococcus marinus subsp. pastoris (strain CCMP1986 / NIES-2087 / MED4): cpeS (Q7V2Z2)
- Pyropia yezoensis (Susabi-nori) (Porphyra yezoensis): cpcS (Q1XDQ2)
- Synechocystis sp. (strain ATCC 27184 / PCC 6803 / Kazusa): cpcS2 (P73092)
- Thermosynechococcus vestitus (strain NIES-2133 / IAM M-273 / BP-1): cpcS (Q8DI91)

This is EC 4.4.1.29, phycobiliprotein cysteine-84 phycobilin lyase.
Class: Lyases (EC 4.-.-.-) > Carbon-sulfur lyases (EC 4.4.-.-) > Carbon-sulfur lyases (EC 4.4.1.-)
Comments:
- The enzyme, found in cyanobacteria and red algae, catalyzes the attachment of phycobilin chromophores to cysteine 84 of several phycobiliproteins (the numbering used here corresponds to the enzyme from Anabaena, in other organisms the number may vary slightly).
- It can attach phycocyanobilin to the beta subunits of C-phycocyanin and phycoerythrocyanin and to both subunits of allophycocyanin.
- In addition, it can attach phycoerythrobilin to both subunits of C-phycoerythrin.
